A biochemical reaction

[Equation]
N-Acyl-L-phenylalanine + Oxygen <=> (2E)-N-Acyl-2-dehydrophenylalanine + Hydrogen peroxide

This reaction is N-acyl-aromatic amino acid:oxygen 2-oxidoreductase.
KEGG reaction R13710
